Organism: Homo sapiens
Category: Drug Action

Compounds and other labels in the diagram
Tolcapone

Pathway: Tolcapone Drug Metabolism Action Pathway (SMP0142782, PW144450)